2-Hydroxybutyrate (cpd03561) in ModelSEED biochemistry

formula C4H7O3, charge -1, mass 103.0; SMILES CC[C@H](O)C(=O)[O-]; InChIKey AFENDNXGAFYKQO-VKHMYHEASA-M

Synonyms: (2S)-2-hydroxybutanoate; (2S)-hydroxybutanoate; (S)-2-hydroxybutanoate; (S)-2-hydroxybutyrate; (S)-2-hydroxybutyrate(1-); 2-Hydroxybutanoic acid; 2-Hydroxybutyric acid; L-2-hydroxybutanoate

KEGG C05984; MetaCyc CPD-3564; ChEBI 73709; BiGG 2hb

Formed in:
- H+ [outside] + 2-Hydroxybutyrate [outside] <=> H+ [inside] + 2-Hydroxybutyrate [inside] (rxn12585)
- 2 H+ + 2-Oxobutyrate + 2 e- <=> 2-Hydroxybutyrate (rxn42090)
- 2 H+ [inside] + 2-Oxobutyrate [inside] + 2 e- [outside] <=> 2-Hydroxybutyrate [inside] (rxn59240)
Consumed in:
- NAD + 2-Hydroxybutyrate <=> NADH + H+ + 2-Oxobutyrate (rxn00741, EC 1.1.1.27)
- 2-Hydroxybutyrate + ETR-Quinones <=> 2-Oxobutyrate + ETR-Quinols (rxn45716)
- 2-Hydroxybutyrate [inside] + ETR-Quinones [outside] <=> 2-Oxobutyrate [inside] + ETR-Quinols [outside] (rxn58578)